ZSWIM4 (Homo sapiens): relations recorded in Comparative Toxicogenomics Database
Pathway Commons computed the links between genes from records about chemicals. Many just mean that two genes share a chemical or a treatment in the cited papers.

ZSWIM4 has its expression controlled by TGFB1 [PMID 30165855].
ZSWIM4 is affected by 17beta-estradiol [PMID 30165855]; 2-methylcholine [PMID 21179406]; 4,4'-sulfonyldiphenol [PMID 31601247]; Arsenic [PMID 25304211]; Lactic Acid [PMID 30851411]; N(alpha)-methyl-L-tryptophan [PMID 31054353]; atrazine [PMID 22378314]; benzo[a]pyrene [PMID 32234424]; bisphenol A [PMID 27685785, 31601247]; clothianidin [PMID 31626844]; crocidolite asbestos [PMID 25757056]; doxorubicin [PMID 29803840]; leflunomide [PMID 28988120]; methotrexate [PMID 24449571]; niclosamide [PMID 36318118]; paracetamol [PMID 29067470, 33387578]; urethane [PMID 28818685]; valproic acid [PMID 29154799].